# G protein-coupled receptor 6
KEGG ortholog K04313
Symbol: GPR6

Functional classification:
- KEGG Orthology (KO) > Brite Hierarchies > Protein families: signaling and cellular processes > G protein-coupled receptors
- G protein-coupled receptors > Rhodopsin family > Others > Orphan GPCRs / unclassified GPCRs

Genes in model organisms:
- Homo sapiens (human): GPR6
- Mus musculus (house mouse): Gpr6
- Rattus norvegicus (rat): Gpr6
- Danio rerio (zebrafish): gpr6

References:
- Song ZH et al. Molecular cloning and chromosomal localization of human genes encoding three closely related G protein-coupled receptors. Genomics 28:347-9 (1995) PMID:8530049
